19,25-Dihydroxycucurbitadienol <=> Deacetylcucurbitacin C
KEGG reaction R12837

[Equation]
19,25-Dihydroxycucurbitadienol <=> Deacetylcucurbitacin C

[Compounds]
  19,25-Dihydroxycucurbitadienol (C22434, C30H50O3)
  Deacetylcucurbitacin C (C22435, C30H46O7)

[Pathways]
  Biosynthesis of various alkaloids (map00996)
  Biosynthesis of secondary metabolites (map01110)

[Comment]
  unclear reaction
